MNXR187941: reaction in the MetaNetX namespace

Reaction: N-acetyldemethylphosphinothricin adenylate + ACP = AMP
Not balanced or not checked.
Compounds:
- N-acetyldemethylphosphinothricin adenylate (MNXM164943; metacycM:CPD-18587), C16H22N6O11P2, charge -2, SMILES CC(=O)N[C@@H](CC[PH](=O)[O-])C(=O)OP(=O)([O-])OC[C@H]1O[C@@H](N2C=NC3=C2N=CN=C3N)[C@H](O)[C@@H]1O
- ACP (MNXM740696; seedM:cpd11493)
- AMP (MNXM728294; chebi:456215), C10H12N5O7P, charge -2, SMILES NC1=NC=NC2=C1N=CN2[C@@H]1O[C@H](COP(=O)([O-])[O-])[C@@H](O)[C@H]1O

The same reaction in each source database:
- ModelSEED rxn48340: ACP + N-acetyldemethylphosphinothricin adenylate = AMP + H+
